yybP-ykoY regulon
Corynebacterium kroppenstedtii DSM 44385, RegPrecise 3

Regulator family: RF00080
Regulog: yybP-ykoY - Corynebacteriaceae
Regulator type: RNA regulatory element
Size: 1 genes in 1 operons
Method: comparative genomics reconstruction; positions are relative to the first gene's start codon

Regulated operons:
Operon ykoY
  Element: TCTAGTAGCTGGAGG... at -258 (score 37.7)
  ykoY (ckrop_1121): Membrane protein TerC, possibly involved in tellurium resistance
